References for The Unimolecular Artificial Potassium Ion (K+) Channel (UAK+C) Family (TC 1.D.247)
============================================================

Yuan, X., J. Shen, and H. Zeng. (2024). Artificial transmembrane potassium transporters: designs, functions, mechanisms and applications. Chem Commun (Camb) 60: 482-500.